Chlorovirus hyaluronan synthase
KEGG ortholog K27430

Functional classification:
KEGG Orthology (KO) > Not Included in Pathway or Brite > Unclassified: genetic information processing > Viral proteins
